Pyruvate fermentation to lactate in Eleginops maclovinus (Patagonian blennie) (Eleginus maclovinus)

Class: Fermentation

Sub-pathway: (S)-lactate from pyruvate
Step 1 of 1: L-lactate dehydrogenase A chain, gene ldha, UniProt O93542, EC 1.1.1.27
  (S)-lactate + NAD(+) <=> pyruvate + NADH + H(+) [RHEA:23444]
  Location: Cytoplasm
  Evidence for the pathway: by similarity
